One subsystem of Swainston2016 - Reconstruction of human metabolic network (Recon 2.2) (BioModels MODEL1603150001), a genome-scale metabolic model of Homo sapiens: 106 reactions and 29 genes (part 1 of 3).

1. 5-glutamyl-10FTHF transport, lysosomal
   10-formyltetrahydrofolate-[Glu](5) [cytoplasm] => 10-formyltetrahydrofolate-[Glu](5) [lysosome]
   Evidence: PMID 11375437
   Note: carrier-mediated transport - but which and how is unknown IT

2. 6-glutamyl-10FTHF transport, lysosomal
   10-formyltetrahydrofolate-[Glu](6) [cytoplasm] => 10-formyltetrahydrofolate-[Glu](6) [lysosome]
   Evidence: PMID 11375437
   Note: carrier-mediated transport - but which and how is unknown IT

3. 7-glutamyl-10FTHF transport, lysosomal
   10-formyltetrahydrofolate-[Glu](7) [cytoplasm] => 10-formyltetrahydrofolate-[Glu](7) [lysosome]
   Evidence: PMID 11375437
   Note: carrier-mediated transport - but which and how is unknown IT

4. 10-Formyltetrahydrofolate lysosomal transport via diffusion
   10-formyltetrahydrofolate(2-) [cytoplasm] <=> 10-formyltetrahydrofolate(2-) [lysosome]
   Evidence: PMID 11375437

5. 5-glutamyl-DHF transport, lysosomal
   pentaglutamyl folate (DHF) [cytoplasm] => pentaglutamyl folate (DHF) [lysosome]
   Evidence: PMID 11375437
   Note: carrier-mediated transport - but which and how is unknown IT

6. 5-glutamyl-THF transport, lysosomal
   pentaglutamyl folate (THF) [cytoplasm] => pentaglutamyl folate (THF) [lysosome]
   Evidence: PMID 11375437
   Note: carrier-mediated transport - but which and how is unknown IT

7. 6-glutamyl-DHF transport, lysosomal
   hexaglutamyl folate (DHF) [cytoplasm] => hexaglutamyl folate (DHF) [lysosome]
   Evidence: PMID 11375437
   Note: carrier-mediated transport - but which and how is unknown IT

8. 6-glutamyl-THF transport, lysosomal
   hexaglutamyl folate (THF) [cytoplasm] => hexaglutamyl folate (THF) [lysosome]
   Evidence: PMID 11375437
   Note: carrier-mediated transport - but which and how is unknown IT

9. 7-glutamyl-DHF transport, lysosomal
   heptaglutamyl folate (DHF) [cytoplasm] => heptaglutamyl folate (DHF) [lysosome]
   Evidence: PMID 11375437
   Note: carrier-mediated transport - but which and how is unknown IT

10. 7-glutamyl-THF transport, lysosomal
   heptaglutamyl folate (THF) [cytoplasm] => heptaglutamyl folate (THF) [lysosome]
   Evidence: PMID 11375437
   Note: carrier-mediated transport - but which and how is unknown IT

11. 4-aminobutyrate reversible transport in via proton symport (lysosome)
   gamma-aminobutyric acid [lysosome] + H+ [lysosome] <=> H+ [cytoplasm] + gamma-aminobutyric acid [cytoplasm]
   Genes: SLC36A1
   Evidence: PMID 11390972, 11959859

12. acgagbside hs intracellular transport
   alpha GalNAc globoside [cytoplasm] <=> alpha GalNAc globoside [lysosome]
   Evidence: PMID 15907394
   Note: unknown mechanism for transport - however must get to other intracellular compartments (e.g. lysosome for degradation) NJ

13. N-acetyl-galactosamine lysosomal efflux
   N-acetyl-D-galactosamine [lysosome] => N-acetyl-D-galactosamine [cytoplasm]
   Evidence: PMID 2784441, 3753439

14. N-acetyl-glucosamine lysosomal efflux
   aldehydo-N-acetyl-D-glucosamine [lysosome] => aldehydo-N-acetyl-D-glucosamine [cytoplasm]
   Evidence: PMID 2784441, 3753439

15. acgbgbside hs intracellular transport
   beta GalNAc globoside [cytoplasm] <=> beta GalNAc globoside [lysosome]
   Evidence: PMID 15907394
   Note: unknown mechanism for transport - however must get to other intracellular compartments (e.g. lysosome for degradation) NJ

16. N-acetylneuraminate transport into lysososme
   H+ [cytoplasm] + N-acetylneuraminate [cytoplasm] <=> H+ [lysosome] + N-acetylneuraminate [lysosome]
   Genes: SLC17A5
   Evidence: PMID 2768261, 10581036, 2768266
   Note: H symport into lysososome. See PMID: 2768261 and PMID: 10581036 ( for human evidence). Sialic acid storage disorders (due to transporter mutations) require import and export e.g. PMID: 2768266 NJ

17. adenine facilated transport from lysosome
   adenine [lysosome] <=> adenine [cytoplasm]
   Genes: SLC29A3
   Evidence: PMID 12838422, 15701636, 2925670

18. adenosine facilated transport from lysosome
   adenosine [lysosome] <=> adenosine [cytoplasm]
   Genes: SLC29A3
   Evidence: PMID 12838422, 15701636, 2925670

19. L-alanine reversible transport via proton symport (lysosome)
   H+ [lysosome] + L-alanine [lysosome] <=> H+ [cytoplasm] + L-alanine [cytoplasm]
   Genes: SLC36A1
   Evidence: PMID 11390972, 11959859

20. V-type ATPase, H+ transporting, lysosomal, EC 3.6.3.14
   H2O [cytoplasm] + ATP(4-) [cytoplasm] => ADP(3-) [cytoplasm] + phosphate [cytoplasm] + H+ [lysosome]
   Genes: (TCIRG1 and ATP6V1D and ATP6V0D1 and ATP6V1F and ATP6V1E2 and ATP6V1C2 and ATP6V1G3 and ATP6V1H and ATP6V1A and ATP6V1B1 and ATP6V0C and ATP6V0B and ATP6V0E1) or (TCIRG1 and ATP6V1D and ATP6V0D1 and ATP6V1F and ATP6V1E2 and ATP6V1C2 and ATP6V1G3 and ATP6V1H and ATP6V1A and ATP6V1B2 and ATP6V0C and ATP6V0B and ATP6V0E1) or (TCIRG1 and ATP6V1D and ATP6V0D1 and ATP6V1F and ATP6V1E2 and ATP6V1C2 and ATP6V1H and ATP6V1A and ATP6V1B1 and ATP6V0C and ATP6V0B and ATP6V1G2 and ATP6V0E1) or (TCIRG1 and ATP6V1D and ATP6V0D1 and ATP6V1F and ATP6V1E2 and ATP6V1C2 and ATP6V1H and ATP6V1A and ATP6V1B1 and ATP6V0C and ATP6V0B and ATP6V0E1 and ATP6V1G1) or (TCIRG1 and ATP6V1D and ATP6V0D1 and ATP6V1F and ATP6V1E2 and ATP6V1C2 and ATP6V1H and ATP6V1A and ATP6V1B2 and ATP6V0C and ATP6V0B and ATP6V1G2 and ATP6V0E1) or (TCIRG1 and ATP6V1D and ATP6V0D1 and ATP6V1F and ATP6V1E2 and ATP6V1C2 and ATP6V1H and ATP6V1A and ATP6V1B2 and ATP6V0C and ATP6V0B and ATP6V0E1 and ATP6V1G1) or (TCIRG1 and ATP6V1D and ATP6V0D1 and ATP6V1F and ATP6V1E2 and ATP6V1G3 and ATP6V1H and ATP6V1A and ATP6V1B1 and ATP6V0C and ATP6V1C1 and ATP6V0B and ATP6V0E1) or (TCIRG1 and ATP6V1D and ATP6V0D1 and ATP6V1F and ATP6V1E2 and ATP6V1G3 and ATP6V1H and ATP6V1A and ATP6V1B2 and ATP6V0C and ATP6V1C1 and ATP6V0B and ATP6V0E1) or (TCIRG1 and ATP6V1D and ATP6V0D1 and ATP6V1F and ATP6V1E2 and ATP6V1H and ATP6V1A and ATP6V1B1 and ATP6V0C and ATP6V1C1 and ATP6V0B and ATP6V1G2 and ATP6V0E1) or (TCIRG1 and ATP6V1D and ATP6V0D1 and ATP6V1F and ATP6V1E2 and ATP6V1H and ATP6V1A and ATP6V1B1 and ATP6V0C and ATP6V1C1 and ATP6V0B and ATP6V0E1 and ATP6V1G1) or (TCIRG1 and ATP6V1D and ATP6V0D1 and ATP6V1F and ATP6V1E2 and ATP6V1H and ATP6V1A and ATP6V1B2 and ATP6V0C and ATP6V1C1 and ATP6V0B and ATP6V1G2 and ATP6V0E1) or (TCIRG1 and ATP6V1D and ATP6V0D1 and ATP6V1F and ATP6V1E2 and ATP6V1H and ATP6V1A and ATP6V1B2 and ATP6V0C and ATP6V1C1 and ATP6V0B and ATP6V0E1 and ATP6V1G1) or (TCIRG1 and ATP6V1D and ATP6V0D1 and ATP6V1F and ATP6V1C2 and ATP6V1G3 and ATP6V1H and ATP6V1A and ATP6V1B1 and ATP6V0C and ATP6V1E1 and ATP6V0B and ATP6V0E1) or (TCIRG1 and ATP6V1D and ATP6V0D1 and ATP6V1F and ATP6V1C2 and ATP6V1G3 and ATP6V1H and ATP6V1A and ATP6V1B2 and ATP6V0C and ATP6V1E1 and ATP6V0B and ATP6V0E1) or (TCIRG1 and ATP6V1D and ATP6V0D1 and ATP6V1F and ATP6V1C2 and ATP6V1H and ATP6V1A and ATP6V1B1 and ATP6V0C and ATP6V1E1 and ATP6V0B and ATP6V1G2 and ATP6V0E1) or (TCIRG1 and ATP6V1D and ATP6V0D1 and ATP6V1F and ATP6V1C2 and ATP6V1H and ATP6V1A and ATP6V1B1 and ATP6V0C and ATP6V1E1 and ATP6V0B and ATP6V0E1 and ATP6V1G1) or (TCIRG1 and ATP6V1D and ATP6V0D1 and ATP6V1F and ATP6V1C2 and ATP6V1H and ATP6V1A and ATP6V1B2 and ATP6V0C and ATP6V1E1 and ATP6V0B and ATP6V1G2 and ATP6V0E1) or (TCIRG1 and ATP6V1D and ATP6V0D1 and ATP6V1F and ATP6V1C2 and ATP6V1H and ATP6V1A and ATP6V1B2 and ATP6V0C and ATP6V1E1 and ATP6V0B and ATP6V0E1 and ATP6V1G1) or (TCIRG1 and ATP6V1D and ATP6V0D1 and ATP6V1F and ATP6V1G3 and ATP6V1H and ATP6V1A and ATP6V1B1 and ATP6V0C and ATP6V1C1 and ATP6V1E1 and ATP6V0B and ATP6V0E1) or (TCIRG1 and ATP6V1D and ATP6V0D1 and ATP6V1F and ATP6V1G3 and ATP6V1H and ATP6V1A and ATP6V1B2 and ATP6V0C and ATP6V1C1 and ATP6V1E1 and ATP6V0B and ATP6V0E1) or (TCIRG1 and ATP6V1D and ATP6V0D1 and ATP6V1F and ATP6V1H and ATP6V1A and ATP6V1B1 and ATP6V0C and ATP6V1C1 and ATP6V1E1 and ATP6V0B and ATP6V1G2 and ATP6V0E1) or (TCIRG1 and ATP6V1D and ATP6V0D1 and ATP6V1F and ATP6V1H and ATP6V1A and ATP6V1B1 and ATP6V0C and ATP6V1C1 and ATP6V1E1 and ATP6V0B and ATP6V0E1 and ATP6V1G1) or (TCIRG1 and ATP6V1D and ATP6V0D1 and ATP6V1F and ATP6V1H and ATP6V1A and ATP6V1B2 and ATP6V0C and ATP6V1C1 and ATP6V1E1 and ATP6V0B and ATP6V1G2 and ATP6V0E1) or (TCIRG1 and ATP6V1D and ATP6V0D1 and ATP6V1F and ATP6V1H and ATP6V1A and ATP6V1B2 and ATP6V0C and ATP6V1C1 and ATP6V1E1 and ATP6V0B and ATP6V0E1 and ATP6V1G1) or (TCIRG1 and ATP6V1D and ATP6V1F and ATP6V1E2 and ATP6V1C2 and ATP6V1G3 and ATP6V0D2 and ATP6V1H and ATP6V1A and ATP6V1B1 and ATP6V0C and ATP6V0B and ATP6V0E1) or (TCIRG1 and ATP6V1D and ATP6V1F and ATP6V1E2 and ATP6V1C2 and ATP6V1G3 and ATP6V0D2 and ATP6V1H and ATP6V1A and ATP6V1B2 and ATP6V0C and ATP6V0B and ATP6V0E1) or (TCIRG1 and ATP6V1D and ATP6V1F and ATP6V1E2 and ATP6V1C2 and ATP6V0D2 and ATP6V1H and ATP6V1A and ATP6V1B1 and ATP6V0C and ATP6V0B and ATP6V1G2 and ATP6V0E1) or (TCIRG1 and ATP6V1D and ATP6V1F and ATP6V1E2 and ATP6V1C2 and ATP6V0D2 and ATP6V1H and ATP6V1A and ATP6V1B1 and ATP6V0C and ATP6V0B and ATP6V0E1 and ATP6V1G1) or (TCIRG1 and ATP6V1D and ATP6V1F and ATP6V1E2 and ATP6V1C2 and ATP6V0D2 and ATP6V1H and ATP6V1A and ATP6V1B2 and ATP6V0C and ATP6V0B and ATP6V1G2 and ATP6V0E1) or (TCIRG1 and ATP6V1D and ATP6V1F and ATP6V1E2 and ATP6V1C2 and ATP6V0D2 and ATP6V1H and ATP6V1A and ATP6V1B2 and ATP6V0C and ATP6V0B and ATP6V0E1 and ATP6V1G1) or (TCIRG1 and ATP6V1D and ATP6V1F and ATP6V1E2 and ATP6V1G3 and ATP6V0D2 and ATP6V1H and ATP6V1A and ATP6V1B1 and ATP6V0C and ATP6V1C1 and ATP6V0B and ATP6V0E1) or (TCIRG1 and ATP6V1D and ATP6V1F and ATP6V1E2 and ATP6V1G3 and ATP6V0D2 and ATP6V1H and ATP6V1A and ATP6V1B2 and ATP6V0C and ATP6V1C1 and ATP6V0B and ATP6V0E1) or (TCIRG1 and ATP6V1D and ATP6V1F and ATP6V1E2 and ATP6V0D2 and ATP6V1H and ATP6V1A and ATP6V1B1 and ATP6V0C and ATP6V1C1 and ATP6V0B and ATP6V1G2 and ATP6V0E1) or (TCIRG1 and ATP6V1D and ATP6V1F and ATP6V1E2 and ATP6V0D2 and ATP6V1H and ATP6V1A and ATP6V1B1 and ATP6V0C and ATP6V1C1 and ATP6V0B and ATP6V0E1 and ATP6V1G1) or (TCIRG1 and ATP6V1D and ATP6V1F and ATP6V1E2 and ATP6V0D2 and ATP6V1H and ATP6V1A and ATP6V1B2 and ATP6V0C and ATP6V1C1 and ATP6V0B and ATP6V1G2 and ATP6V0E1) or (TCIRG1 and ATP6V1D and ATP6V1F and ATP6V1E2 and ATP6V0D2 and ATP6V1H and ATP6V1A and ATP6V1B2 and ATP6V0C and ATP6V1C1 and ATP6V0B and ATP6V0E1 and ATP6V1G1) or (TCIRG1 and ATP6V1D and ATP6V1F and ATP6V1C2 and ATP6V1G3 and ATP6V0D2 and ATP6V1H and ATP6V1A and ATP6V1B1 and ATP6V0C and ATP6V1E1 and ATP6V0B and ATP6V0E1) or (TCIRG1 and ATP6V1D and ATP6V1F and ATP6V1C2 and ATP6V1G3 and ATP6V0D2 and ATP6V1H and ATP6V1A and ATP6V1B2 and ATP6V0C and ATP6V1E1 and ATP6V0B and ATP6V0E1) or (TCIRG1 and ATP6V1D and ATP6V1F and ATP6V1C2 and ATP6V0D2 and ATP6V1H and ATP6V1A and ATP6V1B1 and ATP6V0C and ATP6V1E1 and ATP6V0B and ATP6V1G2 and ATP6V0E1) or (TCIRG1 and ATP6V1D and ATP6V1F and ATP6V1C2 and ATP6V0D2 and ATP6V1H and ATP6V1A and ATP6V1B1 and ATP6V0C and ATP6V1E1 and ATP6V0B and ATP6V0E1 and ATP6V1G1) or (TCIRG1 and ATP6V1D and ATP6V1F and ATP6V1C2 and ATP6V0D2 and ATP6V1H and ATP6V1A and ATP6V1B2 and ATP6V0C and ATP6V1E1 and ATP6V0B and ATP6V1G2 and ATP6V0E1) or (TCIRG1 and ATP6V1D and ATP6V1F and ATP6V1C2 and ATP6V0D2 and ATP6V1H and ATP6V1A and ATP6V1B2 and ATP6V0C and ATP6V1E1 and ATP6V0B and ATP6V0E1 and ATP6V1G1) or (TCIRG1 and ATP6V1D and ATP6V1F and ATP6V1G3 and ATP6V0D2 and ATP6V1H and ATP6V1A and ATP6V1B1 and ATP6V0C and ATP6V1C1 and ATP6V1E1 and ATP6V0B and ATP6V0E1) or (TCIRG1 and ATP6V1D and ATP6V1F and ATP6V1G3 and ATP6V0D2 and ATP6V1H and ATP6V1A and ATP6V1B2 and ATP6V0C and ATP6V1C1 and ATP6V1E1 and ATP6V0B and ATP6V0E1) or (TCIRG1 and ATP6V1D and ATP6V1F and ATP6V0D2 and ATP6V1H and ATP6V1A and ATP6V1B1 and ATP6V0C and ATP6V1C1 and ATP6V1E1 and ATP6V0B and ATP6V1G2 and ATP6V0E1) or (TCIRG1 and ATP6V1D and ATP6V1F and ATP6V0D2 and ATP6V1H and ATP6V1A and ATP6V1B1 and ATP6V0C and ATP6V1C1 and ATP6V1E1 and ATP6V0B and ATP6V0E1 and ATP6V1G1) or (TCIRG1 and ATP6V1D and ATP6V1F and ATP6V0D2 and ATP6V1H and ATP6V1A and ATP6V1B2 and ATP6V0C and ATP6V1C1 and ATP6V1E1 and ATP6V0B and ATP6V1G2 and ATP6V0E1) or (TCIRG1 and ATP6V1D and ATP6V1F and ATP6V0D2 and ATP6V1H and ATP6V1A and ATP6V1B2 and ATP6V0C and ATP6V1C1 and ATP6V1E1 and ATP6V0B and ATP6V0E1 and ATP6V1G1) or (ATP6V1D and ATP6V0D1 and ATP6V1F and ATP6V1E2 and ATP6V1C2 and ATP6V1G3 and ATP6V1H and ATP6V0A2 and ATP6V1A and ATP6V1B1 and ATP6V0C and ATP6V0B and ATP6V0E1) or (ATP6V1D and ATP6V0D1 and ATP6V1F and ATP6V1E2 and ATP6V1C2 and ATP6V1G3 and ATP6V1H and ATP6V0A2 and ATP6V1A and ATP6V1B2 and ATP6V0C and ATP6V0B and ATP6V0E1) or (ATP6V1D and ATP6V0D1 and ATP6V1F and ATP6V1E2 and ATP6V1C2 and ATP6V1G3 and ATP6V1H and ATP6V1A and ATP6V1B1 and ATP6V0C and ATP6V0B and ATP6V0E1 and ATP6V0A1) or (ATP6V1D and ATP6V0D1 and ATP6V1F and ATP6V1E2 and ATP6V1C2 and ATP6V1G3 and ATP6V1H and ATP6V1A and ATP6V1B1 and ATP6V0C and ATP6V0B and ATP6V0E1 and ATP6V0A4) or (ATP6V1D and ATP6V0D1 and ATP6V1F and ATP6V1E2 and ATP6V1C2 and ATP6V1G3 and ATP6V1H and ATP6V1A and ATP6V1B2 and ATP6V0C and ATP6V0B and ATP6V0E1 and ATP6V0A1) or (ATP6V1D and ATP6V0D1 and ATP6V1F and ATP6V1E2 and ATP6V1C2 and ATP6V1G3 and ATP6V1H and ATP6V1A and ATP6V1B2 and ATP6V0C and ATP6V0B and ATP6V0E1 and ATP6V0A4) or (ATP6V1D and ATP6V0D1 and ATP6V1F and ATP6V1E2 and ATP6V1C2 and ATP6V1H and ATP6V0A2 and ATP6V1A and ATP6V1B1 and ATP6V0C and ATP6V0B and ATP6V1G2 and ATP6V0E1) or (ATP6V1D and ATP6V0D1 and ATP6V1F and ATP6V1E2 and ATP6V1C2 and ATP6V1H and ATP6V0A2 and ATP6V1A and ATP6V1B1 and ATP6V0C and ATP6V0B and ATP6V0E1 and ATP6V1G1) or (ATP6V1D and ATP6V0D1 and ATP6V1F and ATP6V1E2 and ATP6V1C2 and ATP6V1H and ATP6V0A2 and ATP6V1A and ATP6V1B2 and ATP6V0C and ATP6V0B and ATP6V1G2 and ATP6V0E1) or (ATP6V1D and ATP6V0D1 and ATP6V1F and ATP6V1E2 and ATP6V1C2 and ATP6V1H and ATP6V0A2 and ATP6V1A and ATP6V1B2 and ATP6V0C and ATP6V0B and ATP6V0E1 and ATP6V1G1) or (ATP6V1D and ATP6V0D1 and ATP6V1F and ATP6V1E2 and ATP6V1C2 and ATP6V1H and ATP6V1A and ATP6V1B1 and ATP6V0C and ATP6V0B and ATP6V1G2 and ATP6V0E1 and ATP6V0A1) or (ATP6V1D and ATP6V0D1 and ATP6V1F and ATP6V1E2 and ATP6V1C2 and ATP6V1H and ATP6V1A and ATP6V1B1 and ATP6V0C and ATP6V0B and ATP6V1G2 and ATP6V0E1 and ATP6V0A4) or (ATP6V1D and ATP6V0D1 and ATP6V1F and ATP6V1E2 and ATP6V1C2 and ATP6V1H and ATP6V1A and ATP6V1B1 and ATP6V0C and ATP6V0B and ATP6V0E1 and ATP6V1G1 and ATP6V0A1) or (ATP6V1D and ATP6V0D1 and ATP6V1F and ATP6V1E2 and ATP6V1C2 and ATP6V1H and ATP6V1A and ATP6V1B1 and ATP6V0C and ATP6V0B and ATP6V0E1 and ATP6V1G1 and ATP6V0A4) or (ATP6V1D and ATP6V0D1 and ATP6V1F and ATP6V1E2 and ATP6V1C2 and ATP6V1H and ATP6V1A and ATP6V1B2 and ATP6V0C and ATP6V0B and ATP6V1G2 and ATP6V0E1 and ATP6V0A1) or (ATP6V1D and ATP6V0D1 and ATP6V1F and ATP6V1E2 and ATP6V1C2 and ATP6V1H and ATP6V1A and ATP6V1B2 and ATP6V0C and ATP6V0B and ATP6V1G2 and ATP6V0E1 and ATP6V0A4) or (ATP6V1D and ATP6V0D1 and ATP6V1F and ATP6V1E2 and ATP6V1C2 and ATP6V1H and ATP6V1A and ATP6V1B2 and ATP6V0C and ATP6V0B and ATP6V0E1 and ATP6V1G1 and ATP6V0A1) or (ATP6V1D and ATP6V0D1 and ATP6V1F and ATP6V1E2 and ATP6V1C2 and ATP6V1H and ATP6V1A and ATP6V1B2 and ATP6V0C and ATP6V0B and ATP6V0E1 and ATP6V1G1 and ATP6V0A4) or (ATP6V1D and ATP6V0D1 and ATP6V1F and ATP6V1E2 and ATP6V1G3 and ATP6V1H and ATP6V0A2 and ATP6V1A and ATP6V1B1 and ATP6V0C and ATP6V1C1 and ATP6V0B and ATP6V0E1) or (ATP6V1D and ATP6V0D1 and ATP6V1F and ATP6V1E2 and ATP6V1G3 and ATP6V1H and ATP6V0A2 and ATP6V1A and ATP6V1B2 and ATP6V0C and ATP6V1C1 and ATP6V0B and ATP6V0E1) or (ATP6V1D and ATP6V0D1 and ATP6V1F and ATP6V1E2 and ATP6V1G3 and ATP6V1H and ATP6V1A and ATP6V1B1 and ATP6V0C and ATP6V1C1 and ATP6V0B and ATP6V0E1 and ATP6V0A1) or (ATP6V1D and ATP6V0D1 and ATP6V1F and ATP6V1E2 and ATP6V1G3 and ATP6V1H and ATP6V1A and ATP6V1B1 and ATP6V0C and ATP6V1C1 and ATP6V0B and ATP6V0E1 and ATP6V0A4) or (ATP6V1D and ATP6V0D1 and ATP6V1F and ATP6V1E2 and ATP6V1G3 and ATP6V1H and ATP6V1A and ATP6V1B2 and ATP6V0C and ATP6V1C1 and ATP6V0B and ATP6V0E1 and ATP6V0A1) or (ATP6V1D and ATP6V0D1 and ATP6V1F and ATP6V1E2 and ATP6V1G3 and ATP6V1H and ATP6V1A and ATP6V1B2 and ATP6V0C and ATP6V1C1 and ATP6V0B and ATP6V0E1 and ATP6V0A4) or (ATP6V1D and ATP6V0D1 and ATP6V1F and ATP6V1E2 and ATP6V1H and ATP6V0A2 and ATP6V1A and ATP6V1B1 and ATP6V0C and ATP6V1C1 and ATP6V0B and ATP6V1G2 and ATP6V0E1) or (ATP6V1D and ATP6V0D1 and ATP6V1F and ATP6V1E2 and ATP6V1H and ATP6V0A2 and ATP6V1A and ATP6V1B1 and ATP6V0C and ATP6V1C1 and ATP6V0B and ATP6V0E1 and ATP6V1G1) or (ATP6V1D and ATP6V0D1 and ATP6V1F and ATP6V1E2 and ATP6V1H and ATP6V0A2 and ATP6V1A and ATP6V1B2 and ATP6V0C and ATP6V1C1 and ATP6V0B and ATP6V1G2 and ATP6V0E1) or (ATP6V1D and ATP6V0D1 and ATP6V1F and ATP6V1E2 and ATP6V1H and ATP6V0A2 and ATP6V1A and ATP6V1B2 and ATP6V0C and ATP6V1C1 and ATP6V0B and ATP6V0E1 and ATP6V1G1) or (ATP6V1D and ATP6V0D1 and ATP6V1F and ATP6V1E2 and ATP6V1H and ATP6V1A and ATP6V1B1 and ATP6V0C and ATP6V1C1 and ATP6V0B and ATP6V1G2 and ATP6V0E1 and ATP6V0A1) or (ATP6V1D and ATP6V0D1 and ATP6V1F and ATP6V1E2 and ATP6V1H and ATP6V1A and ATP6V1B1 and ATP6V0C and ATP6V1C1 and ATP6V0B and ATP6V1G2 and ATP6V0E1 and ATP6V0A4) or (ATP6V1D and ATP6V0D1 and ATP6V1F and ATP6V1E2 and ATP6V1H and ATP6V1A and ATP6V1B1 and ATP6V0C and ATP6V1C1 and ATP6V0B and ATP6V0E1 and ATP6V1G1 and ATP6V0A1) or (ATP6V1D and ATP6V0D1 and ATP6V1F and ATP6V1E2 and ATP6V1H and ATP6V1A and ATP6V1B1 and ATP6V0C and ATP6V1C1 and ATP6V0B and ATP6V0E1 and ATP6V1G1 and ATP6V0A4) or (ATP6V1D and ATP6V0D1 and ATP6V1F and ATP6V1E2 and ATP6V1H and ATP6V1A and ATP6V1B2 and ATP6V0C and ATP6V1C1 and ATP6V0B and ATP6V1G2 and ATP6V0E1 and ATP6V0A1) or (ATP6V1D and ATP6V0D1 and ATP6V1F and ATP6V1E2 and ATP6V1H and ATP6V1A and ATP6V1B2 and ATP6V0C and ATP6V1C1 and ATP6V0B and ATP6V1G2 and ATP6V0E1 and ATP6V0A4) or (ATP6V1D and ATP6V0D1 and ATP6V1F and ATP6V1E2 and ATP6V1H and ATP6V1A and ATP6V1B2 and ATP6V0C and ATP6V1C1 and ATP6V0B and ATP6V0E1 and ATP6V1G1 and ATP6V0A1) or (ATP6V1D and ATP6V0D1 and ATP6V1F and ATP6V1E2 and ATP6V1H and ATP6V1A and ATP6V1B2 and ATP6V0C and ATP6V1C1 and ATP6V0B and ATP6V0E1 and ATP6V1G1 and ATP6V0A4) or (ATP6V1D and ATP6V0D1 and ATP6V1F and ATP6V1C2 and ATP6V1G3 and ATP6V1H and ATP6V0A2 and ATP6V1A and ATP6V1B1 and ATP6V0C and ATP6V1E1 and ATP6V0B and ATP6V0E1) or (ATP6V1D and ATP6V0D1 and ATP6V1F and ATP6V1C2 and ATP6V1G3 and ATP6V1H and ATP6V0A2 and ATP6V1A and ATP6V1B2 and ATP6V0C and ATP6V1E1 and ATP6V0B and ATP6V0E1) or (ATP6V1D and ATP6V0D1 and ATP6V1F and ATP6V1C2 and ATP6V1G3 and ATP6V1H and ATP6V1A and ATP6V1B1 and ATP6V0C and ATP6V1E1 and ATP6V0B and ATP6V0E1 and ATP6V0A1) or (ATP6V1D and ATP6V0D1 and ATP6V1F and ATP6V1C2 and ATP6V1G3 and ATP6V1H and ATP6V1A and ATP6V1B1 and ATP6V0C and ATP6V1E1 and ATP6V0B and ATP6V0E1 and ATP6V0A4) or (ATP6V1D and ATP6V0D1 and ATP6V1F and ATP6V1C2 and ATP6V1G3 and ATP6V1H and ATP6V1A and ATP6V1B2 and ATP6V0C and ATP6V1E1 and ATP6V0B and ATP6V0E1 and ATP6V0A1) or (ATP6V1D and ATP6V0D1 and ATP6V1F and ATP6V1C2 and ATP6V1G3 and ATP6V1H and ATP6V1A and ATP6V1B2 and ATP6V0C and ATP6V1E1 and ATP6V0B and ATP6V0E1 and ATP6V0A4) or (ATP6V1D and ATP6V0D1 and ATP6V1F and ATP6V1C2 and ATP6V1H and ATP6V0A2 and ATP6V1A and ATP6V1B1 and ATP6V0C and ATP6V1E1 and ATP6V0B and ATP6V1G2 and ATP6V0E1) or (ATP6V1D and ATP6V0D1 and ATP6V1F and ATP6V1C2 and ATP6V1H and ATP6V0A2 and ATP6V1A and ATP6V1B1 and ATP6V0C and ATP6V1E1 and ATP6V0B and ATP6V0E1 and ATP6V1G1) or (ATP6V1D and ATP6V0D1 and ATP6V1F and ATP6V1C2 and ATP6V1H and ATP6V0A2 and ATP6V1A and ATP6V1B2 and ATP6V0C and ATP6V1E1 and ATP6V0B and ATP6V1G2 and ATP6V0E1) or (ATP6V1D and ATP6V0D1 and ATP6V1F and ATP6V1C2 and ATP6V1H and ATP6V0A2 and ATP6V1A and ATP6V1B2 and ATP6V0C and ATP6V1E1 and ATP6V0B and ATP6V0E1 and ATP6V1G1) or (ATP6V1D and ATP6V0D1 and ATP6V1F and ATP6V1C2 and ATP6V1H and ATP6V1A and ATP6V1B1 and ATP6V0C and ATP6V1E1 and ATP6V0B and ATP6V1G2 and ATP6V0E1 and ATP6V0A1) or (ATP6V1D and ATP6V0D1 and ATP6V1F and ATP6V1C2 and ATP6V1H and ATP6V1A and ATP6V1B1 and ATP6V0C and ATP6V1E1 and ATP6V0B and ATP6V1G2 and ATP6V0E1 and ATP6V0A4) or (ATP6V1D and ATP6V0D1 and ATP6V1F and ATP6V1C2 and ATP6V1H and ATP6V1A and ATP6V1B1 and ATP6V0C and ATP6V1E1 and ATP6V0B and ATP6V0E1 and ATP6V1G1 and ATP6V0A1) or (ATP6V1D and ATP6V0D1 and ATP6V1F and ATP6V1C2 and ATP6V1H and ATP6V1A and ATP6V1B1 and ATP6V0C and ATP6V1E1 and ATP6V0B and ATP6V0E1 and ATP6V1G1 and ATP6V0A4) or (ATP6V1D and ATP6V0D1 and ATP6V1F and ATP6V1C2 and ATP6V1H and ATP6V1A and ATP6V1B2 and ATP6V0C and ATP6V1E1 and ATP6V0B and ATP6V1G2 and ATP6V0E1 and ATP6V0A1) or (ATP6V1D and ATP6V0D1 and ATP6V1F and ATP6V1C2 and ATP6V1H and ATP6V1A and ATP6V1B2 and ATP6V0C and ATP6V1E1 and ATP6V0B and ATP6V1G2 and ATP6V0E1 and ATP6V0A4) or (ATP6V1D and ATP6V0D1 and ATP6V1F and ATP6V1C2 and ATP6V1H and ATP6V1A and ATP6V1B2 and ATP6V0C and ATP6V1E1 and ATP6V0B and ATP6V0E1 and ATP6V1G1 and ATP6V0A1) or (ATP6V1D and ATP6V0D1 and ATP6V1F and ATP6V1C2 and ATP6V1H and ATP6V1A and ATP6V1B2 and ATP6V0C and ATP6V1E1 and ATP6V0B and ATP6V0E1 and ATP6V1G1 and ATP6V0A4) or (ATP6V1D and ATP6V0D1 and ATP6V1F and ATP6V1G3 and ATP6V1H and ATP6V0A2 and ATP6V1A and ATP6V1B1 and ATP6V0C and ATP6V1C1 and ATP6V1E1 and ATP6V0B and ATP6V0E1) or (ATP6V1D and ATP6V0D1 and ATP6V1F and ATP6V1G3 and ATP6V1H and ATP6V0A2 and ATP6V1A and ATP6V1B2 and ATP6V0C and ATP6V1C1 and ATP6V1E1 and ATP6V0B and ATP6V0E1) or (ATP6V1D and ATP6V0D1 and ATP6V1F and ATP6V1G3 and ATP6V1H and ATP6V1A and ATP6V1B1 and ATP6V0C and ATP6V1C1 and ATP6V1E1 and ATP6V0B and ATP6V0E1 and ATP6V0A1) or (ATP6V1D and ATP6V0D1 and ATP6V1F and ATP6V1G3 and ATP6V1H and ATP6V1A and ATP6V1B1 and ATP6V0C and ATP6V1C1 and ATP6V1E1 and ATP6V0B and ATP6V0E1 and ATP6V0A4) or (ATP6V1D and ATP6V0D1 and ATP6V1F and ATP6V1G3 and ATP6V1H and ATP6V1A and ATP6V1B2 and ATP6V0C and ATP6V1C1 and ATP6V1E1 and ATP6V0B and ATP6V0E1 and ATP6V0A1) or (ATP6V1D and ATP6V0D1 and ATP6V1F and ATP6V1G3 and ATP6V1H and ATP6V1A and ATP6V1B2 and ATP6V0C and ATP6V1C1 and ATP6V1E1 and ATP6V0B and ATP6V0E1 and ATP6V0A4) or (ATP6V1D and ATP6V0D1 and ATP6V1F and ATP6V1H and ATP6V0A2 and ATP6V1A and ATP6V1B1 and ATP6V0C and ATP6V1C1 and ATP6V1E1 and ATP6V0B and ATP6V1G2 and ATP6V0E1) or (ATP6V1D and ATP6V0D1 and ATP6V1F and ATP6V1H and ATP6V0A2 and ATP6V1A and ATP6V1B1 and ATP6V0C and ATP6V1C1 and ATP6V1E1 and ATP6V0B and ATP6V0E1 and ATP6V1G1) or (ATP6V1D and ATP6V0D1 and ATP6V1F and ATP6V1H and ATP6V0A2 and ATP6V1A and ATP6V1B2 and ATP6V0C and ATP6V1C1 and ATP6V1E1 and ATP6V0B and ATP6V1G2 and ATP6V0E1) or (ATP6V1D and ATP6V0D1 and ATP6V1F and ATP6V1H and ATP6V0A2 and ATP6V1A and ATP6V1B2 and ATP6V0C and ATP6V1C1 and ATP6V1E1 and ATP6V0B and ATP6V0E1 and ATP6V1G1) or (ATP6V1D and ATP6V0D1 and ATP6V1F and ATP6V1H and ATP6V1A and ATP6V1B1 and ATP6V0C and ATP6V1C1 and ATP6V1E1 and ATP6V0B and ATP6V1G2 and ATP6V0E1 and ATP6V0A1) or (ATP6V1D and ATP6V0D1 and ATP6V1F and ATP6V1H and ATP6V1A and ATP6V1B1 and ATP6V0C and ATP6V1C1 and ATP6V1E1 and ATP6V0B and ATP6V1G2 and ATP6V0E1 and ATP6V0A4) or (ATP6V1D and ATP6V0D1 and ATP6V1F and ATP6V1H and ATP6V1A and ATP6V1B1 and ATP6V0C and ATP6V1C1 and ATP6V1E1 and ATP6V0B and ATP6V0E1 and ATP6V1G1 and ATP6V0A1) or (ATP6V1D and ATP6V0D1 and ATP6V1F and ATP6V1H and ATP6V1A and ATP6V1B1 and ATP6V0C and ATP6V1C1 and ATP6V1E1 and ATP6V0B and ATP6V0E1 and ATP6V1G1 and ATP6V0A4) or (ATP6V1D and ATP6V0D1 and ATP6V1F and ATP6V1H and ATP6V1A and ATP6V1B2 and ATP6V0C and ATP6V1C1 and ATP6V1E1 and ATP6V0B and ATP6V1G2 and ATP6V0E1 and ATP6V0A1) or (ATP6V1D and ATP6V0D1 and ATP6V1F and ATP6V1H and ATP6V1A and ATP6V1B2 and ATP6V0C and ATP6V1C1 and ATP6V1E1 and ATP6V0B and ATP6V1G2 and ATP6V0E1 and ATP6V0A4) or (ATP6V1D and ATP6V0D1 and ATP6V1F and ATP6V1H and ATP6V1A and ATP6V1B2 and ATP6V0C and ATP6V1C1 and ATP6V1E1 and ATP6V0B and ATP6V0E1 and ATP6V1G1 and ATP6V0A1) or (ATP6V1D and ATP6V0D1 and ATP6V1F and ATP6V1H and ATP6V1A and ATP6V1B2 and ATP6V0C and ATP6V1C1 and ATP6V1E1 and ATP6V0B and ATP6V0E1 and ATP6V1G1 and ATP6V0A4) or (ATP6V1D and ATP6V1F and ATP6V1E2 and ATP6V1C2 and ATP6V1G3 and ATP6V0D2 and ATP6V1H and ATP6V0A2 and ATP6V1A and ATP6V1B1 and ATP6V0C and ATP6V0B and ATP6V0E1)

Subsystem: Transport, lysosomal